Deleted entry
EC 1.16.1.5
Class: Oxidoreductases > Oxidizing metal ions > With NAD+ or NADP+ as acceptor

Comment:
- Deleted entry: aquacobalamin reductase (NADPH). This entry has been deleted since the enzyme the entry was based on was later shown to be EC 1.2.1.51, pyruvate dehydrogenase (NADP+). On the other hand, it has been shown that non-enzymatic reduction of cob(III)alamin to cob(II)alamin occurs efficiently in the presence of free dihydroflavins or non-specific reduced flavoproteins.

History:
- EC 1.16.1.5 created 1989 as EC 1.6.99.11, transferred 2002 to EC 1.16.1.5, modified 2020, deleted 2020
